Ortholog: glycosyltransferase EpsF
KEGG ortholog K19424
Symbol: epsF
EC: 2.4.-.-

Functional classification:
KEGG Orthology (KO) > Brite Hierarchies > Protein families: metabolism > Glycosyltransferases
Glycosyltransferases > Polysaccharide > Bacterial polysaccharide (excluding LPS)

Genes in model organisms:
Bacillus subtilis subsp. subtilis 168: epsF

Cross-references:
COG: COG0438
CAZy: GT4
